Kinetic measurements of one enzymatic reaction
Salmo salar: unspecific monooxygenase (EC 1.14.14.1).
  - forward direction; rate law Noncompetitive inhibition; pH 7.4, 25 °C; concentration(Ketoconazole) 1e-06 to 4e-05 M, Ki(Ketoconazole) 1.6e-06 M, concentration(NADPH) 0.0005 M, concentration(7-Benzyloxy-4-trifluoromethylcoumarin) 5e-07 to 0.00015 M
Sus scrofa: unspecific monooxygenase (EC 1.14.14.1). Source: Comparison of three fluorescent CYP3A substrates in two vertebrate models: pig and Atlantic salmon (PMID 22436280).
  - forward direction; tissue liver; rate law Michaelis-Menten; pH 7.4, 37 °C; concentration(unknown compound) 0.4 mg/ml, concentration(NADPH) 0.0005 M, Vmax 8.232e-09 ± 1.068e-09 mol s^-1 g^-1, concentration(7-Benzyloxy-4-trifluoromethylcoumarin) 1e-07 to 0.00015 M, Km(7-Benzyloxy-4-trifluoromethylcoumarin) 2.51e-05 ± 9.9e-06 M
  - forward direction; tissue liver; rate law Michaelis-Menten; pH 7.4, 37 °C; concentration(NADPH) 0.0005 M, concentration(7-Benzyloxy-4-trifluoromethylcoumarin) 1e-07 to 0.00015 M, concentration(unknown compound) 0.4 mg/ml, Km(7-Benzyloxy-4-trifluoromethylcoumarin) 1.08e-05 ± 2.5e-06 M, Vmax 8.122e-09 ± 4.617e-10 mol s^-1 g^-1
  - forward direction; tissue liver; inhibited by Ketoconazole; rate law Noncompetitive inhibition; pH 7.4, 37 °C; concentration(7-Benzyloxy-4-trifluoromethylcoumarin) 5e-07 to 0.00015 M, Ki(Ketoconazole) 6.62e-05 M, concentration(NADPH) 0.0005 M, concentration(Ketoconazole) 1e-06 to 4e-05 M
  - forward direction; tissue liver; inhibited by Ketoconazole; rate law Noncompetitive inhibition; pH 7.4, 37 °C; Ki(Ketoconazole) 0.0001218 M, concentration(NADPH) 0.0005 M, concentration(7-Benzyloxy-4-trifluoromethylcoumarin) 5e-07 to 0.00015 M, concentration(Ketoconazole) 1e-06 to 4e-05 M

Reaction: H+ + NADPH + O2 + 7-Benzyloxy-4-trifluoromethylcoumarin <-> NADP+ + Benzaldehyde + 4-(Trifluoromethyl)umbelliferone (SABIO-RK)